Taf1c: innate immunity interactions
Curated in InnateDB. Organism: Mus musculus.

Taf1c interacts with Ubtf (physical association). coimmunoprecipitation, fibroblast, embryonic fibroblast cell line, PMID 14612424